Isopentenyl diphosphate biosynthesis via DXP pathway in Rubrobacter xylanophilus (strain DSM 9941 / JCM 11954 / NBRC 16129 / PRD-1)

Class: Isoprenoid biosynthesis

Sub-pathway: isopentenyl diphosphate from 1-deoxy-D-xylulose 5-phosphate
Step 2 of 6: 2-C-methyl-D-erythritol 4-phosphate cytidylyltransferase, gene ispD (Rxyl_2176), UniProt Q1AU08, EC 2.7.7.60
  2-C-methyl-D-erythritol 4-phosphate + CTP + H(+) = 4-CDP-2-C-methyl-D-erythritol + diphosphate [RHEA:13429]
  Function: Catalyzes the formation of 4-diphosphocytidyl-2-C-methyl-D-erythritol from CTP and 2-C-methyl-D-erythritol 4-phosphate (MEP).
  Evidence for the pathway: by sequence model
Step 3 of 6: 4-diphosphocytidyl-2-C-methyl-D-erythritol kinase, gene ispE (Rxyl_0893), UniProt Q1AXL8, EC 2.7.1.148
  4-CDP-2-C-methyl-D-erythritol + ATP = 4-CDP-2-C-methyl-D-erythritol 2-phosphate + ADP + H(+) [RHEA:18437]
  Function: Catalyzes the phosphorylation of the position 2 hydroxy group of 4-diphosphocytidyl-2C-methyl-D-erythritol.
  Evidence for the pathway: by sequence model
Step 4 of 6: 2-C-methyl-D-erythritol 2,4-cyclodiphosphate synthase, gene ispF (Rxyl_2175), UniProt Q1AU09, EC 4.6.1.12
  4-CDP-2-C-methyl-D-erythritol 2-phosphate = 2-C-methyl-D-erythritol 2,4-cyclic diphosphate + CMP [RHEA:23864]
  Cofactors: a divalent metal cation
  Function: Involved in the biosynthesis of isopentenyl diphosphate (IPP) and dimethylallyl diphosphate (DMAPP), two major building blocks of isoprenoid compounds. Catalyzes the conversion of 4-diphosphocytidyl-2-C-methyl-D-erythritol 2-phosphate (CDP-ME2P) to 2-C-methyl-D-erythritol 2,4-cyclodiphosphate (ME-CPP) with a corresponding release of cytidine 5-monophosphate (CMP).
  Evidence for the pathway: by sequence model
